Pathway figure: Dual Effect of Rho-Kinase Inhibition on Trabecular Meshwork Cells Cytoskeleton and Extracellular Matrix in an In Vitro Model of Glaucoma
Paper: The Dual Effect of Rho-Kinase Inhibition on Trabecular Meshwork Cells Cytoskeleton and Extracellular Matrix in an In Vitro Model of Glaucoma. Juliette Buffault, et al. J Clin Med. 2022 Feb;11(4):1001. PMC8877133, F1
Possible Homo sapiens genes, matched automatically to the figure's text: LIMK1, TGFB2, RHO, RHOD, RHOA, RHOB, RHOC, PDLIM5, MYH14, MYO6, MYO10, MYO16, MYO19, MYH1, MYH10, MYH11, MYH13, MYH15, MYH16, MYH2, MYH3, MYH4, MYH6, MYH7, MYH7B, MYH8, MYH9, MYO1A, MYO1B, MYO1C, MYO1D, MYO1E, MYO1F, MYO1G, MYO1H, MYO3A, MYO3B, MYO5A, MYO5B, MYO5C, MYO7A, MYO7B, MYO9A, MYO9B, MYO15A, MYO15B, MYO18A, MYO18B, MYL1, MYL3, MYL4, MYL6, MYL6B, MYL10, MYL12A, MYL12B, MYL2, MYL5, MYL7, MYL9, MYL11, CFL1, CFL2, DSTN, ROCK1, ROCK2, MLC1, ACTA1, ACTA2, ACTB, ACTC1, ACTG1, ACTG2

Caption: Rho-kinase signaling pathway. The TGF-β receptor (TRF-β RI-II) activates its effector molecules, ROCKs (Rho-kinases ROCK1 and 2). ROCKs inhibit myosin light chain phosphatase (MLCP). Phosphorylation of the myosin light chain induces actin fiber contraction. ROCKs activate LIM kinases, which phosphorylate cofilin, leading to actin stabilization [].
